Reaction: 2 Decylplastoquinol (MNXM1099677) + all-trans-lycopene (MNXM1364638) = 2 Decylplastoquinone (MNXM1099678) + zeta-carotene (MNXM726183)
Not balanced or not checked.
Compounds:
- Decylplastoquinol (MNXM1099677; sabiorkM:30106)
- all-trans-lycopene (MNXM1364638; chebi:15948), C40H56, charge 0, SMILES CC(C)=CCC/C(C)=C/C=C/C(C)=C/C=C/C(C)=C/C=C/C=C(C)/C=C/C=C(C)/C=C/C=C(\C)CCC=C(C)C
- Decylplastoquinone (MNXM1099678; sabiorkM:30107)
- zeta-carotene (MNXM726183; chebi:27362), C40H60, charge 0, SMILES CC(C)=CCCC(C)=CCCC(C)=CC=CC(C)=CC=CC=C(C)C=CC=C(C)CCC=C(C)CCC=C(C)C

The same reaction in each source database:
- SABIO-RK: zeta-Carotene + 2 Decylplastoquinone = Lycopene + 2 Decylplastoquinol

Names: 9,9'-di-cis-zeta-carotene desaturase
EC numbers: 1.3.5.6 (9,9'-di-cis-zeta-carotene desaturase)
Source identifiers: SABIO-RK 14311
MetaNetX MNXR172200
